Kinetic measurements of one enzymatic reaction
Glycine max: linoleate 13S-lipoxygenase (EC 1.13.11.12).
  forward direction; rate law Michaelis-Menten; pH 9, 25 °C; concentration(Linoleate) 0.0002 to 0.005 M, concentration(unknown compound) 0.16 mg/ml, kcat 133.3 s^-1, Vmax 0.001234 mol s^-1 g^-1, Km(Linoleate) 0.00167 M, kcat/Km(Linoleate) 8e+04 M^-1 s^-1
Glycine max: linoleate 13S-lipoxygenase (EC 1.13.11.12), LOX1.1 (P08170). Source: Oxidation of resveratrol catalyzed by soybean lipoxygenase (PMID 12617600).
  forward direction; rate law Michaelis-Menten; pH 9, 25 °C; concentration(unknown compound) 0.05 mg/ml, Vmax 0.0002242 mol s^-1 g^-1, kcat/Km(Linoleate) 1.7e+05 M^-1 s^-1, concentration(Linoleate) 2e-06 to 0.00075 M, Km(Linoleate) 0.00015 M, kcat 25.9 s^-1
  forward direction; inhibited by Nordihydroguaiaretic acid
  forward direction; inhibited by 2,6-Di-t-butyl-4-methylphenol
Glycine max: linoleate 13S-lipoxygenase (EC 1.13.11.12), LOX1.1 (P08170). Source: Kinetic studies of oxygen reactivity in soybean lipoxygenase-1 (PMID 14516198).
  forward direction
  forward direction; rate law Sequential ordered Bi Uni; pH 9, 20 °C; kcat/Km(O2) 7.5e+06 ± 9e+05 M^-1 s^-1, concentration(Linoleate) 8e-05 M, kcat 230 ± 15 s^-1, Km(Linoleate) 1.8e-05 ± 3e-06 M, Km(O2) 3.1e-05 M, kcat/Km(Linoleate) 1.25e+07 ± 1.2e+06 M^-1 s^-1, concentration(O2) 0.000288 M
Glycine max: linoleate 13S-lipoxygenase (EC 1.13.11.12), LOX1.1 (P08170). Source: Lipoxygenase inhibitory activity of octyl gallate (PMID 15137872).
  forward direction; inhibited by Octyl gallate
  forward direction; inhibited by Octyl gallate; rate law Competitive inhibition; pH 8, 25 °C; concentration(unknown compound) 0.00017 to 0.00083 mg/ml, concentration(Octyl gallate) 0 to 8e-07 M, Ki(Octyl gallate) 5.4e-07 M, concentration(Linoleate) 4e-05 M
  forward direction; inhibited by Octyl gallate; rate law Competitive inhibition; pH 8, 25 °C; concentration(Octyl gallate) 0 to 8e-07 M, Ki(Octyl gallate) 8.4e-07 M, concentration(Linoleate) 4.6e-05 M, concentration(unknown compound) 4.25e-09 M
  forward direction; rate law Michaelis-Menten; pH 8, 25 °C; Km(Linoleate) 2e-05 M, concentration(Linoleate) 1e-05 to 4e-05 M, Vmax 1.112e-07 mol/s, concentration(unknown compound) 1.02e-06 M
  forward direction; rate law Michaelis-Menten; pH 8, 25 °C; Km(Linoleate) 3.83e-05 M, concentration(unknown compound) 4.25e-09 M, concentration(Linoleate) 4e-05 to 0.0001 M, Vmax 1.333e-07 mol/s
Glycine max: linoleate 13S-lipoxygenase (EC 1.13.11.12), LOX1.1 (P08170). Source: Synthesis of 11-thialinoleic acid and 14-thialinoleic acid, inhibitors of soybean and human lipoxygenases (PMID 18972057).
  forward direction; rate law Michaelis-Menten; recombinant; pH 10, 22 °C; Km(Linoleate) 2.8e-05 ± 5e-06 M, kcat 486 ± 31 s^-1, concentration(Linoleate) 0 to 8e-05 M
  forward direction; inhibited by 11-Thialinoleic acid; rate law Competitive inhibition; recombinant; pH 10, 22 °C; concentration(11-Thialinoleic acid) 0 to 8e-05 M, kcat 486 ± 31 s^-1, concentration(unknown compound) 4e-09 M, Km(Linoleate) 2.85e-05 ± 4.4e-06 M, Ki(11-Thialinoleic acid) 2.23e-05 ± 3e-06 M, concentration(Linoleate) 0 to 8e-05 M
  forward direction; inhibited by 14-Thialinoleic acid; rate law Competitive inhibition; recombinant; pH 10, 22 °C; kcat 321 ± 6 s^-1, concentration(Linoleate) 0 to 0.0002 M, concentration(unknown compound) 4e-09 M, Ki(14-Thialinoleic acid) 3.45e-05 ± 4.1e-06 M, Km(Linoleate) 2.47e-05 ± 2e-06 M, concentration(14-Thialinoleic acid) 0 to 0.00012 M
  forward direction; inhibited by 11-Thialinoleic acid; rate law Noncompetitive inhibition; recombinant; pH 10, 22 °C; concentration(unknown compound) 4e-09 M, Ki(11-Thialinoleic acid) 3.65e-05 ± 1.13e-05 M, kcat 513 ± 39 s^-1, Ki(11-Thialinoleic acid) 0.000115 ± 6e-05 M, concentration(Linoleate) 0 to 8e-05 M, Km(Linoleate) 3.36e-05 ± 5.5e-06 M, concentration(11-Thialinoleic acid) 0 to 8e-05 M
Homo sapiens: arachidonate 12-lipoxygenase (EC 1.13.11.31).
  forward direction; rate law Michaelis-Menten; recombinant; pH 8, 25 °C; concentration(unknown compound) 0.0104 mg/ml, Km(Linoleate) 9e-06 M, concentration(Linoleate) 1.6e-06 to 5e-05 M, Vmax 4.167e-07 mol s^-1 g^-1
Homo sapiens: arachidonate 15-lipoxygenase (EC 1.13.11.33), ALOX15B (O15296). Source: Differential characteristics of human 15-lipoxygenase isozymes and a novel splice variant of 15S-lipoxygenase (PMID 10542053).
  forward direction; tissue prostate; rate law Michaelis-Menten; recombinant; pH 7.4, 20 °C; Vmax 6.667e-05 mol s^-1 g^-1, concentration(Linoleate) 0 to 0.0002 M, Km(Linoleate) 1e-05 M, concentration(unknown compound) 0.01 mg/ml
Homo sapiens: arachidonate 15-lipoxygenase (EC 1.13.11.33), ALOX15 (P16050). Source: Exploring sponge-derived terpenoids for their potency and selectivity against 12-human, 15-human, and 15-soybean lipoxygenases (PMID 12608855).
  forward direction; tissue reticulocyte; inhibited by Hydrohalisulfate 1
Homo sapiens: arachidonate 15-lipoxygenase (EC 1.13.11.33), ALOX15 (P16050). Source: Synthesis of 11-thialinoleic acid and 14-thialinoleic acid, inhibitors of soybean and human lipoxygenases (PMID 18972057).
  forward direction; rate law Michaelis-Menten; recombinant; pH 7.5, 22 °C; concentration(unknown compound) 1.6e-08 M, Km(Linoleate) 6.2e-06 ± 9e-07 M
  forward direction; inhibited by 11-Thialinoleic acid; rate law Noncompetitive inhibition; recombinant; pH 7.5, 22 °C; kcat 13.4 ± 0.3 s^-1, Ki(11-Thialinoleic acid) 2.01e-05 ± 1.6e-06 M, Ki(11-Thialinoleic acid) 2e-05 ± 1.4e-06 M, Km(Linoleate) 8.6e-06 ± 4e-07 M, concentration(Linoleate) 0 to 1.74e-05 M, concentration(11-Thialinoleic acid) 0 to 4.5e-05 M
Homo sapiens: arachidonate 15-lipoxygenase (EC 1.13.11.33), ALOX15 (P16050). Source: Characterization and separation of the arachidonic acid 5-lipoxygenase and linoleic acid omega-6 lipoxygenase (arachidonic acid 15-lipoxygenase) of human polymorphonuclear leukocytes (PMID 3920219).
  forward direction; tissue polymorphonuclear leukocyte; pH 7.5, 22 °C; Km(Linoleate) 7.72e-05 M, Vmax 1.583e-07 mol s^-1 g^-1, concentration(Linoleate) 5e-06 to 7e-05 M
  forward direction; tissue polymorphonuclear leukocyte; pH 6.5, 22 °C; Km(Linoleate) 7.25e-05 M, concentration(Linoleate) 5e-06 to 7e-05 M, Vmax 5.133e-07 mol s^-1 g^-1
  forward direction; tissue polymorphonuclear leukocyte; inhibited by Arachidonate; rate law Competitive inhibition; pH 7.5, 22 °C; concentration(Linoleate) 1e-05 to 0.0001 M, concentration(Arachidonate) 1e-06 to 1e-05 M, Ki(Arachidonate) 1.8e-06 to 2.8e-06 M

Reaction: O2 + Linoleate <-> (9Z,11E)-(13S)-13-Hydroperoxyoctadeca-9,11-dienoate (SABIO-RK)